MNXR166043: alpha-1,3-glucan synthase

Reaction: [(1->3)-alpha-D-glucosyl](n) (MNXM1088791) + UDP-alpha-D-glucose (MNXM1364019) = [(1->3)-alpha-D-glucosyl](n+1) (MNXM1088792) + UDP (MNXM1102128)
Not balanced or not checked.
EC numbers: 2.4.1.183 (alpha-1,3-glucan synthase)

The same reaction in each source database:
- Rhea 19749: [(1->3)-alpha-D-glucosyl](n) + UDP-alpha-D-glucose = [(1->3)-alpha-D-glucosyl](n+1) + UDP + H(+)
